Galactose metabolism in Saccharomyces cerevisiae S288C
Subsystem of Smallbone2013 - Yeast metabolic model with modular rate law (BioModels BIOMD0000000472), a genome-scale metabolic model of Saccharomyces cerevisiae S288C. It holds 1 reaction.
The model assigns no subsystems; reactions are grouped by the KEGG pathway of their KEGG reaction, so a group may be only a fragment of its pathway.

1. UTP-glucose-1-phosphate uridylyltransferase
   D-glucose 1-phosphate + UTP <=> diphosphate + UDP-D-glucose  (cell)
   KEGG R00289